Multi-layer regulation of Rbp35 in M
Multilayer regulatory mechanisms control cleavage factor I proteins in filamentous fungi. J. Rodríguez-Romero, et al. Nucleic Acids Res. 2015 Jan 9;43(1):179-195. PMC4288187, F9

Multi-layer regulation of Rbp35 in M. oryzae. Three different transcripts are produced at the RBP35 gene locus, the RBP35 mRNA and two smaller RNAs derived from the 5′ UTR, namely, uORF1 and uORF2. The uORF1 controls M. oryzae growth activated by the TOR pathway. Translation of the mRNA generates the full-length isoform of the protein, Rbp35A. This step is regulated by its C-terminal Met-Asn-Gly domain. Post-translational processing of Rbp35A generates a second isoform Rbp35B, which interacts with both Rbp35A and CfI25 within the fungal CfI25/Rbp35 complex. The processing site of the protein is after the RGG region. Cleavage efficiency, localization and degradation processes are regulated by the RGG domain.
